NVP‐TNKS656
Type: synthetic organic

Targets:
tankyrase [TNKS] (inhibitor, inhibition; pIC50 7.8; human)
tankyrase 2 [TNKS2] (inhibitor, inhibition; pIC50 8.2; human; PMID 23844574)